(S)-allantoin degradation in Neurospora crassa (strain ATCC 24698 / 74-OR23-1A / CBS 708.71 / DSM 1257 / FGSC 987)

Class: Nitrogen metabolism

Sub-pathway: (S)-ureidoglycolate from allantoate (aminidohydrolase route)
Step 1 of 1: Allantoicase, gene alc-1, UniProt P18407, EC 3.5.3.4
  allantoate + H2O = (S)-ureidoglycolate + urea [RHEA:11016]
  Function: Utilization of purines as secondary nitrogen sources, when primary sources are limiting.
